Glycolysis in Carassius auratus (Goldfish)

Class: Carbohydrate degradation

Sub-pathway: D-glyceraldehyde 3-phosphate and glycerone phosphate from D-glucose
Step 4 of 4: Fructose-bisphosphate aldolase C, gene aldoc, UniProt P53448, EC 4.1.2.13
  beta-D-fructose 1,6-bisphosphate <=> D-glyceraldehyde 3-phosphate + dihydroxyacetone phosphate [RHEA:14729]
  Function: Catalyzes the reversible conversion of beta-D-fructose 1,6-bisphosphate (FBP) into two triose phosphate and plays a key role in glycolysis and gluconeogenesis.
